TGOLN2
Organism: Homo sapiens
Identifier: O43493
Protein name: Trans-Golgi network integral membrane protein 2

Regulation collected from pathway and interaction resources:
1. MYC (Myc proto-oncogene protein) inhibits TGOLN2 [SPIKE; PMID 17093053]
2. PRKD2 (Serine/threonine-protein kinase D2) acts on TGOLN2 [HPRD, PhosphoPoint; PMID 14743217]
3. AR (Androgen receptor) regulates transcription of TGOLN2 [HTRIdb; PMID 20610535]
4. Binding partners, no direction known: ABL1 [DOMINO, SPIKE; PMID 17474147]; AP1M1 [HINT, HPRD, Lit-BM-17, SPIKE; PMID 10814565, 15254094, 33961781, 7569928, 26186194, 16189514]; AP1M2 [HPRD, SPIKE; PMID 7569928, 9794796, 16189514]; AP2M1 [HINT, HPRD; PMID 10814565, 15254094, 15916959]; AP3M1 [HINT, HPRD; PMID 10814565, 15254094, 9794796]; CRK [DOMINO, SPIKE; PMID 17474147]; FYN [DOMINO, SPIKE; PMID 17474147]; GRB2 [DOMINO, SPIKE; PMID 17474147]; ITGB1 [BioGRID, HPRD, SPIKE; PMID 11208159, 16189514]; NCK1 [DOMINO, SPIKE; PMID 17474147]; PIK3R1 [DOMINO, SPIKE; PMID 17474147]; PLCG1 [DOMINO, InnateDB, SPIKE; PMID 17474147]

Intercellular roles and location: adhesion, cell adhesion, cell surface, intracellular, plasma membrane, transmembrane, transmembrane predicted